Aurasperone D
KEGG compound C08995

## Properties
* Formula: C31H24O10
* Exact mass: 556.1369
* Mol weight: 556.51

## Classification
* Phytochemical compounds > Polyketides > Pyrones > Naphthopyrones

## Cross-references
* CAS: 67924-64-5
* PubChem: 11187
* KNApSAcK: C00002416
* NIKKAJI: J163.741J
